Curated chemical-gene interactions, Comparative Toxicogenomics Database
Organism: Homo sapiens

The compound results in increased expression of protein:
- ALB (PMID 15044820)
- CD14 (PMID 15946915)

The compound results in increased expression of mRNA:
- CYP24A1 (PMID 16824767)

The compound results in decreased expression of protein:
- TLR2 (PMID 15946915)

The compound results in decreased expression of protein modified form:
- TNFRSF1B (PMID 15044820)

The compound binds to protein modified form:
- VDR (PMID 20947021)

The compound results in increased activity of protein:
- VDR (PMID 17997857)

Interactions in context:
- [the compound co-treated with Lipopolysaccharides] results in increased expression of CD14 protein (PMID 15946915)
- [Ketoconazole results in decreased metabolism of the compound] which results in decreased expression of CYP24A1 mRNA (PMID 16824767)
- CYP3A4 protein results in increased hydroxylation of the compound (PMID 15005856)
- the compound promotes the reaction [[VDR protein binds to RXRA protein] which binds to MED1 protein modified form] (PMID 20947021)
- the compound promotes the reaction [[VDR protein binds to RXRA protein] which binds to NCOA1 protein modified form] (PMID 20947021)
- the compound binds to [VDR protein binds to RXRA protein] (PMID 20947021)
- TGFB1 gene SNP affects the susceptibility to the compound (PMID 10750555)
- the compound promotes the reaction [Methimazole results in increased expression of TSHB protein] (PMID 9322804)

Effects on cell and tissue processes:
- [Ketoconazole results in decreased vitamin D3 metabolic process] which results in decreased metabolism of the compound, in Foreskin, Dermis, Fibroblasts, Cells, Cultured (PMID 16824767)

Compound: alfacalcidol (MeSH C008088)
